Gene set: EKMAN_SAGE-TAG_POTENTIAL-DETOXIFICATION_TNT_UP
Species: Arabidopsis thaliana
Database: PlantGSEA
Description: TNT-induced SAGE tags representing potential detoxification pathway components (Table 3 PubmedID:14551330)
Collection: Literature

Genes (21):
- 4CL1 (4-coumarate:CoA ligase 1)
- ABCG37 (pleiotropic drug resistance 9)
- APX1 (ascorbate peroxidase 1)
- AT3G28480 (Oxoglutarate/iron-dependent oxygenase)
- AT4G19880 (Glutathione S-transferase family protein)
- AT4G30170 (Peroxidase family protein)
- ATCS (Citrate synthase family protein)
- bZIP2 (basic leucine-zipper 2)
- EMB2770 (pre-mRNA splicing factor-like protein)
- EXT4 (extensin 4)
- FQR1 (flavodoxin-like quinone reductase 1)
- GPX6 (glutathione peroxidase 6)
- GR1
- GSTU22 (glutathione S-transferase TAU 22)
- HCT (hydroxycinnamoyl-CoA shikimate/quinate hydroxycinnamoyl transferase)
- MT2A (metallothionein 2A)
- NIT2 (nitrilase 2)
- NIT3 (nitrilase 3)
- PMSR2 (peptidemethionine sulfoxide reductase 2)
- PP2A-4 (protein phosphatase 2A-4)
- SUS1 (sucrose synthase 1)
